CSNK1A1L (casein kinase 1, alpha 1-like)
Signalling relations curated in SPIKE. Organism: Homo sapiens.

- Member of: CK1 (family); CSNK1 (family)